A human disease entry

## Genes
  (LQT1) KCNQ1 (potassium voltage-gated channel subfamily Q member 1)
  (LQT2) KCNH2 (potassium voltage-gated channel subfamily H member 2)
  (LQT3) SCN5A (sodium voltage-gated channel alpha subunit 5)
  (LQT4) ANK2 (ankyrin 2)
  (LQT5) KCNE1 (potassium voltage-gated channel subfamily E regulatory subunit 1)
  (LQT6) KCNE2 (potassium voltage-gated channel subfamily E regulatory subunit 2)
  (LQT7) KCNJ2 (potassium inwardly rectifying channel subfamily J member 2)
  (LQT8) CACNA1C (calcium voltage-gated channel subunit alpha1 C)
  (LQT9) CAV3 (caveolin 3)
  (LQT10) SCN4B (sodium voltage-gated channel beta subunit 4)
  (LQT11) AKAP9 (A-kinase anchoring protein 9)
  (LQT12) SNTA1 (syntrophin alpha 1)
  (LQT13) KCNJ5 (potassium inwardly rectifying channel subfamily J member 5)
  (LQT14) CALM1 (calmodulin 1)
  (LQT15) CALM2 (calmodulin 2)
  (LQT16) CALM3 (calmodulin 3)

## Pathways
  Calcium signaling pathway (hsa04020)
  IGSF CAM signaling (hsa04517)

## Networks
  Calcium signaling (nt06528)
  IgSF CAM signaling (nt06546)

The disease described above: Long QT syndrome
KEGG disease H00720
Category: Cardiovascular disease

Long QT syndrome (LQTS) is a cardiovascular disorder resulting from mutations in cardiac ion channels. LQTS is characterized by prolongation of the QT interval in the electrocardiogram (ECG) and a propensity to torsades de pointes ventricular tachycardia frequently leading to syncope, cardiac arrest, or sudden death usually in young otherwise healthy individuals. Anesthesia in a patient with LQTS can trigger malignant arrhythmias and is therefore a high-risk procedure. There are two well-known syndromes with a long QT interval. The Romano-Ward syndrome is characterized by an autosomal-dominant inheritance without familial deafness. The Jervell and Lange-Nielsen syndrome (JLNS) has an autosomal-recessive pattern of inheritance and is associated with deafness.

## Subgroups
  Romano-Ward syndrome (LQT1)
  Jervell and Lange-Nielsen syndrome (JLNS)
  Timothy syndrome
  Andersen-Tawil syndrome (LQT7)

## Classification
  Human diseases in ICD-11 classification > 11 Diseases of the circulatory system > Cardiac arrhythmia > BC65  Cardiac arrhythmia associated with genetic disorder
  Pathway-based classification of diseases > Signal transduction > nt06528  Calcium signaling
  Pathway-based classification of diseases > Cellular processes > nt06546  IgSF CAM signaling

## Cross-references
  ICD-11: BC65.0
  MeSH: D008133 D029597
  OMIM: 192500 613688 603830 600919 613695 613693 618447 601005 611818 611819 611820 612955 613485 616247 616249 618782

## References
  Kim HT et al. Long QT syndrome provoked by induction of general anesthesia -A case report-. Korean J Anesthesiol 59 Suppl:S114-8 (2010) doi:10.4097/kjae.2010.59.S.S114
  Zareba W and Cygankiewicz I. Long QT syndrome and short QT syndrome. Prog Cardiovasc Dis 51:264-78 (2008) doi:10.1016/j.pcad.2008.10.006
  Saussine M et al. Torsade de pointes during sevoflurane anesthesia in a child with congenital long QT syndrome. Paediatr Anaesth 16:63-5 (2006) doi:10.1111/j.1460-9592.2005.01593.x
  Ilhan A et al. Jervell and Lange-Nielsen syndrome: neurologic and cardiologic evaluation. Pediatr Neurol 21:809-13 (1999) doi:10.1016/S0887-8994(99)00100-9
  Wang Q et al. Positional cloning of a novel potassium channel gene: KVLQT1 mutations cause cardiac arrhythmias. Nat Genet 12:17-23 (1996) PMID:8528244 [LQT1]
  Curran ME et al. A molecular basis for cardiac arrhythmia: HERG mutations cause long QT syndrome. Cell 80:795-803 (1995) PMID:7889573 [LQT2]
  Wang Q et al. Cardiac sodium channel mutations in patients with long QT syndrome, an inherited cardiac arrhythmia. Hum Mol Genet 4:1603-7 (1995) PMID:8541846 [LQT3]
  Mohler PJ et al. Ankyrin-B mutation causes type 4 long-QT cardiac arrhythmia and sudden cardiac death. Nature 421:634-9 (2003) PMID:12571597 [LQT4]
  Splawski I et al. Mutations in the hminK gene cause long QT syndrome and suppress IKs function. Nat Genet 17:338-40 (1997) PMID:9354802 [LQT5]
  Abbott GW et al. MiRP1 forms IKr potassium channels with HERG and is associated with cardiac arrhythmia. Cell 97:175-87 (1999) PMID:10219239 [LQT6]
  Plaster NM et al. Mutations in Kir2.1 cause the developmental and episodic electrical phenotypes of Andersen's syndrome. Cell 105:511-9 (2001) PMID:11371347 [LQT7]
  Boczek NJ et al. Exome sequencing and systems biology converge to identify novel mutations in the L-type calcium channel, CACNA1C, linked to autosomal dominant long QT syndrome. Circ Cardiovasc Genet 6:279-89 (2013) PMID:23677916 [LQT8]
  Vatta M et al. Mutant caveolin-3 induces persistent late sodium current and is associated with long-QT syndrome. Circulation 114:2104-12 (2006) PMID:17060380 [LQT9]
  Medeiros-Domingo A et al. SCN4B-encoded sodium channel beta4 subunit in congenital long-QT syndrome. Circulation 116:134-42 (2007) PMID:17592081 [LQT10]
  Chen L et al. Mutation of an A-kinase-anchoring protein causes long-QT syndrome. Proc Natl Acad Sci U S A 104:20990-5 (2007) PMID:18093912 [LQT11]
  Ueda K et al. Syntrophin mutation associated with long QT syndrome through activation of the nNOS-SCN5A macromolecular complex. Proc Natl Acad Sci U S A 105:9355-60 (2008) PMID:18591664 [LQT12]
  Yang Y et al. Identification of a Kir3.4 mutation in congenital long QT syndrome. Am J Hum Genet 86:872-80 (2010) PMID:20560207 [LQT13]
  Crotti L et al. Calmodulin mutations associated with recurrent cardiac arrest in infants. Circulation 127:1009-17 (2013) PMID:23388215 [LQT14 LQT15]
  Reed GJ et al. CALM3 mutation associated with long QT syndrome. Heart Rhythm 12:419-22 (2015) PMID:25460178 [LQT16]
